genipin
Mus musculus, Comparative Toxicogenomics Database, MeSH C007834

Interactions in context:
- genipin inhibits the reaction [Lipopolysaccharides results in increased expression of ANGPTL4 mRNA] (PMID 22687549)
- genipin inhibits the reaction [Lipopolysaccharides results in increased expression of BCAS2 mRNA] (PMID 22687549)
- genipin inhibits the reaction [Lipopolysaccharides results in increased expression of BIRC3 mRNA] (PMID 22687549)
- genipin inhibits the reaction [Lipopolysaccharides results in increased expression of BST2 mRNA] (PMID 22687549)
- genipin inhibits the reaction [Lipopolysaccharides results in increased expression of CALHM6 mRNA] (PMID 22687549)
- genipin inhibits the reaction [lipopolysaccharide, E coli O55-B5 results in increased expression of CASP1 protein] (PMID 27262946)
- genipin inhibits the reaction [Lipopolysaccharides results in increased expression of CCR7 mRNA] (PMID 22687549)
- genipin inhibits the reaction [Lipopolysaccharides results in increased expression of CCRL2 mRNA] (PMID 22687549)
- genipin inhibits the reaction [Lipopolysaccharides results in increased expression of CD14 mRNA] (PMID 22687549)
- genipin inhibits the reaction [Lipopolysaccharides results in increased expression of CD40 mRNA] (PMID 22687549)
- genipin inhibits the reaction [Lipopolysaccharides results in increased expression of CEBPD mRNA] (PMID 22687549)
- genipin inhibits the reaction [Lipopolysaccharides results in increased expression of CSF3 mRNA] (PMID 22687549)
- genipin inhibits the reaction [Lipopolysaccharides results in increased expression of CXCL10 mRNA] (PMID 22687549)
- genipin inhibits the reaction [Lipopolysaccharides results in increased expression of CXCL5 mRNA] (PMID 22687549)
- genipin inhibits the reaction [Lipopolysaccharides results in increased expression of CXCL9 mRNA] (PMID 22687549)
- genipin inhibits the reaction [[Blood Glucose deficiency co-treated with Oxygen deficiency] results in increased expression of DNM1L protein] (PMID 28477916)
- genipin inhibits the reaction [Lipopolysaccharides results in increased expression of EAR1 mRNA] (PMID 22687549)
- genipin inhibits the reaction [Lipopolysaccharides results in increased expression of GBP7 mRNA] (PMID 22687549)
- genipin inhibits the reaction [Lipopolysaccharides results in increased expression of IFI202B protein] (PMID 22687549)
- genipin inhibits the reaction [Lipopolysaccharides results in increased expression of IFI35 mRNA] (PMID 22687549)
- genipin inhibits the reaction [Lipopolysaccharides results in increased expression of IFI44 mRNA] (PMID 22687549)
- genipin inhibits the reaction [Lipopolysaccharides results in increased expression of IFIH1 mRNA] (PMID 22687549)
- genipin inhibits the reaction [Lipopolysaccharides results in increased expression of IFIT3 mRNA] (PMID 22687549)
- genipin inhibits the reaction [Lipopolysaccharides results in increased expression of IIGP1 mRNA] (PMID 22687549)
- genipin inhibits the reaction [[Blood Glucose deficiency co-treated with Oxygen deficiency] results in increased expression of IL1B protein] (PMID 28477916)
- genipin inhibits the reaction [lipopolysaccharide, E coli O55-B5 results in increased expression of IL1B protein] (PMID 27262946)
- genipin inhibits the reaction [Lipopolysaccharides results in increased expression of IL1B protein] (PMID 22687549)
- genipin inhibits the reaction [Lipopolysaccharides results in increased expression of IL1RN mRNA] (PMID 22687549)
- genipin inhibits the reaction [[Blood Glucose deficiency co-treated with Oxygen deficiency] results in increased expression of IL6 protein] (PMID 28477916)
- genipin inhibits the reaction [lipopolysaccharide, E coli O55-B5 results in increased expression of IL6 protein] (PMID 27262946)
- genipin inhibits the reaction [Lipopolysaccharides results in increased expression of ISG15 mRNA] (PMID 22687549)
- genipin inhibits the reaction [Lipopolysaccharides results in increased expression of KLF2 mRNA] (PMID 22687549)
- genipin inhibits the reaction [Lipopolysaccharides results in decreased expression of LAPTM5 mRNA] (PMID 22687549)
- genipin inhibits the reaction [Lipopolysaccharides results in increased expression of MAP3K8 mRNA] (PMID 22687549)
- genipin inhibits the reaction [Lipopolysaccharides results in increased expression of MEGF11 mRNA] (PMID 22687549)
- genipin inhibits the reaction [[Blood Glucose deficiency co-treated with Oxygen deficiency] results in decreased expression of MFN2 protein] (PMID 28477916)
- genipin inhibits the reaction [Lipopolysaccharides results in increased expression of MMP13 mRNA] (PMID 22687549)
- genipin inhibits the reaction [lipopolysaccharide, E coli O55-B5 results in increased activity of MPO protein] (PMID 27262946)
- genipin inhibits the reaction [Lipopolysaccharides results in increased expression of MX1 mRNA] (PMID 22687549)
- genipin inhibits the reaction [Lipopolysaccharides results in increased expression of MYD88 mRNA] (PMID 22687549)
- [Lipopolysaccharides co-treated with genipin] results in increased activity of NFE2L2 protein (PMID 30114225, 30203046)
- genipin inhibits the reaction [lipopolysaccharide, E coli O55-B5 results in increased phosphorylation of NFKBIA protein] (PMID 27262946)
- genipin inhibits the reaction [lipopolysaccharide, E coli O55-B5 results in increased expression of NLRP3 protein] (PMID 27262946)
- genipin inhibits the reaction [Lipopolysaccharides results in decreased expression of NRARP mRNA] (PMID 22687549)
- genipin inhibits the reaction [[Blood Glucose deficiency co-treated with Oxygen deficiency] results in decreased expression of NRF1 protein] (PMID 28477916)
- genipin inhibits the reaction [Lipopolysaccharides results in increased expression of OAS1A mRNA] (PMID 22687549)
- genipin inhibits the reaction [Lipopolysaccharides results in increased expression of OAS2 mRNA] (PMID 22687549)
- genipin inhibits the reaction [Lipopolysaccharides results in increased expression of OASL mRNA] (PMID 22687549)
- genipin inhibits the reaction [Lipopolysaccharides results in increased expression of OSMR mRNA] (PMID 22687549)
- genipin inhibits the reaction [Lipopolysaccharides results in increased expression of PDE4B mRNA] (PMID 22687549)
- genipin inhibits the reaction [Lipopolysaccharides results in increased expression of PHF11D mRNA] (PMID 22687549)
- genipin inhibits the reaction [[Blood Glucose deficiency co-treated with Oxygen deficiency] results in increased expression of PINK1 protein] (PMID 28477916)
- genipin inhibits the reaction [[Blood Glucose deficiency co-treated with Oxygen deficiency] results in decreased expression of PPARGC1A protein] (PMID 28477916)
- sirtinol inhibits the reaction [genipin inhibits the reaction [[Blood Glucose deficiency co-treated with Oxygen deficiency] results in decreased expression of PPARGC1A protein]] (PMID 28477916)
- genipin inhibits the reaction [[Blood Glucose deficiency co-treated with Oxygen deficiency] results in decreased expression of PRKN protein] (PMID 28477916)
- sirtinol inhibits the reaction [genipin inhibits the reaction [[Blood Glucose deficiency co-treated with Oxygen deficiency] results in decreased expression of PRKN protein]] (PMID 28477916)
- genipin inhibits the reaction [Lipopolysaccharides results in increased expression of PSMB8 mRNA] (PMID 22687549)
- genipin inhibits the reaction [lipopolysaccharide, E coli O55-B5 results in increased expression of PYCARD protein] (PMID 27262946)
- genipin inhibits the reaction [lipopolysaccharide, E coli O55-B5 results in increased phosphorylation of RELA protein] (PMID 27262946)
- genipin inhibits the reaction [Lipopolysaccharides results in increased expression of RSAD2 mRNA] (PMID 22687549)
- genipin inhibits the reaction [Lipopolysaccharides results in increased expression of SAMHD1 mRNA] (PMID 22687549)
- genipin inhibits the reaction [Lipopolysaccharides results in decreased expression of SBK1 mRNA] (PMID 22687549)
- genipin inhibits the reaction [[Blood Glucose deficiency co-treated with Oxygen deficiency] results in decreased expression of SIRT1 protein] (PMID 28477916)
- sirtinol inhibits the reaction [genipin inhibits the reaction [[Blood Glucose deficiency co-treated with Oxygen deficiency] results in decreased expression of SIRT1 protein]] (PMID 28477916)
- genipin inhibits the reaction [Lipopolysaccharides results in increased expression of SLC10A6 mRNA] (PMID 22687549)
- genipin inhibits the reaction [Lipopolysaccharides results in increased expression of SLC16A11 mRNA] (PMID 22687549)
- genipin inhibits the reaction [Lipopolysaccharides results in increased expression of SLFN2 mRNA] (PMID 22687549)
- genipin inhibits the reaction [Lipopolysaccharides results in decreased expression of SNRK mRNA] (PMID 22687549)
- genipin inhibits the reaction [[Blood Glucose deficiency co-treated with Oxygen deficiency] results in increased expression of SQSTM1 protein] (PMID 28477916)
- genipin inhibits the reaction [Lipopolysaccharides results in increased expression of TAP2 mRNA] (PMID 22687549)
- genipin inhibits the reaction [Lipopolysaccharides results in decreased expression of TEK mRNA] (PMID 22687549)
- genipin inhibits the reaction [[Blood Glucose deficiency co-treated with Oxygen deficiency] results in decreased expression of TFAM protein] (PMID 28477916)
- genipin inhibits the reaction [lipopolysaccharide, E coli O55-B5 results in increased expression of TNF protein] (PMID 27262946)
- genipin inhibits the reaction [Lipopolysaccharides results in increased expression of TNF protein] (PMID 22687549)
- genipin inhibits the reaction [Lipopolysaccharides results in increased expression of TOR3A mRNA] (PMID 22687549)
- genipin inhibits the reaction [Lipopolysaccharides results in increased expression of TREX1 mRNA] (PMID 22687549)
- genipin inhibits the reaction [Lipopolysaccharides results in increased expression of UBD mRNA] (PMID 22687549)
- genipin inhibits the reaction [Lipopolysaccharides results in increased expression of USP18 mRNA] (PMID 22687549)

Effects on cell and tissue processes:
- genipin promotes the reaction [Doxorubicin results in increased apoptotic process], in Myocytes, Cardiac, Cells, Cultured (PMID 29061315)
- genipin promotes the reaction [Doxorubicin results in decreased cell growth], in Myocytes, Cardiac, Cells, Cultured (PMID 29061315)
- genipin inhibits the reaction [[Blood Glucose deficiency co-treated with Oxygen deficiency] affects glutathione metabolic process], in Liver (PMID 28477916)
- genipin inhibits the reaction [[[Blood Glucose deficiency co-treated with Oxygen deficiency] affects glutathione metabolic process] which results in decreased abundance of Glutathione], in Liver (PMID 28477916)
- genipin inhibits the reaction [[Blood Glucose deficiency co-treated with Oxygen deficiency] results in increased lipid oxidation], in Liver (PMID 28477916)
- genipin inhibits the reaction [[[Blood Glucose deficiency co-treated with Oxygen deficiency] results in increased lipid oxidation] which results in increased abundance of Malondialdehyde], in Liver (PMID 28477916)
- genipin inhibits the reaction [[Blood Glucose deficiency co-treated with Oxygen deficiency] results in decreased mitochondrial genome maintenance], in Liver (PMID 28477916)
- [geniposide results in increased abundance of genipin] which results in increased peptidyl-lysine modification, in Liver (PMID 39914502)
- [[geniposide results in increased abundance of genipin] which results in increased peptidyl-lysine modification] results in increased abundance of [genipin binds to Lysine], in Liver (PMID 39914502)
- [[geniposide results in increased abundance of geniposide metabolite] which results in increased peptidyl-lysine modification] results in increased abundance of [genipin binds to Lysine], in Liver (PMID 39914502)
- genipin inhibits the reaction [[Blood Glucose deficiency co-treated with Oxygen deficiency] results in decreased positive regulation of ATP biosynthetic process], in Liver (PMID 28477916)
- genipin inhibits the reaction [[Blood Glucose deficiency co-treated with Oxygen deficiency] results in increased positive regulation of autophagy of mitochondrion], in Liver (PMID 28477916)
- genipin inhibits the reaction [lipopolysaccharide, E coli O55-B5 results in increased positive regulation of inflammatory response], in Lung (PMID 27262946)
- genipin inhibits the reaction [perfluorooctane sulfonic acid inhibits the reaction [Glucose results in increased positive regulation of insulin secretion involved in cellular response to glucose stimulus]], in Insulin-Secreting Cells, Cell Line (PMID 33689947)
- genipin inhibits the reaction [[Blood Glucose deficiency co-treated with Oxygen deficiency] inhibits the reaction [Adenosine Monophosphate results in increased positive regulation of protein serine/threonine kinase activity]], in Liver (PMID 28477916)
- sirtinol inhibits the reaction [genipin inhibits the reaction [[Blood Glucose deficiency co-treated with Oxygen deficiency] inhibits the reaction [Adenosine Monophosphate results in increased positive regulation of protein serine/threonine kinase activity]]], in Liver (PMID 28477916)
- genipin inhibits the reaction [[Blood Glucose deficiency co-treated with Oxygen deficiency] results in increased protein lipidation involved in autophagosome assembly], in Liver (PMID 28477916)
- genipin promotes the reaction [Doxorubicin affects regulation of mitochondrial membrane potential], in Myocytes, Cardiac, Cells, Cultured (PMID 29061315)
- genipin promotes the reaction [Doxorubicin results in increased superoxide anion generation], in Myocytes, Cardiac, Cells, Cultured, Mitochondria (PMID 29061315)
